Possible Homo sapiens genes, matched automatically to the figure's text: TLR2, TLR6, TOLLIP, FADD, TIRAP, LBP, CD14, TAB2, TLR4, TLR5, MYD88, TRAF6, CD40, CD86, CTSK, TLR3, IRF3, STAC, MYC, CD80, TLR7, TLR9, IRF7, F10

Caption: Identification of the expression of key genes of the TLR signaling pathway. Note: (A,B) Toll-like receptor signaling pathway (24 and 48 h), we have circled seven immune-related genes in red; (C,D) qPCR verification of DEGs at 24 and 48 h. Blue represents NC and purple represents chERV3 (* p < 0.05; ** p < 0.01; *** p < 0.001)
Paper: Transcriptome Sequencing Reveals That Intact Expression of the Chicken Endogenous Retrovirus chERV3 In Vitro Can Possibly Block the Key Innate Immune Pathway. Xi Zhang, et al. Animals (Basel). 2023 Sep;13(17). PMC10486640, F8
Pathway figure: Identification of the expression of key genes of the TLR signaling pathway
